Organism: Homo sapiens

Complexes listed under this subunit:
1. [this subunit] x2 [PDB; PDB:2dh3]
2. [this subunit] x2, LCN2 x2 [PDB; PDB:6s8v]
3. A0A5C2G3X0 x4, [this subunit] x4 [PDB; PDB:7df1]
4. HT_DM_Cluster104: [this subunit], AZU1, PRTN3, MLEC [Compleat; PMID 22036573]
5. Y+LAT1-4F2 heteromeric amino acid transporter complex: [this subunit], SLC7A7 [ComplexPortal, PDB; PMID 9878049, 11311135, 18688235, 36830670, 14755292, 23940088; PDB:8ylp, PDB:9kju]
6. Y+LAT2-4F2 heteromeric amino acid transporter complex: [this subunit], SLC7A6 [ComplexPortal, PDB; PMID 11311135, 18688235, 36830670, 14755292, 23940088, 10903140; PDB:9ldr, PDB:9ky5]
7. ASC1-4F2 heteromeric amino acid transporter complex: [this subunit], SLC7A10 [ComplexPortal, PDB; PMID 18688235, 36830670, 14755292, 10863037, 10734121; PDB:8wny, PDB:8wnt, PDB:8qey, PDB:8wns]
8. LAT2-4F2 heteromeric amino acid transporter complex: [this subunit], SLC7A8 [ComplexPortal, PDB; PMID 33758168, 18688235, 14755292, 36310334, 14760721; PDB:7CMH, PDB:7B00, PDB:7b00, PDB:7cmh, PDB:8a6l, PDB:7CMI, PDB:7cmi]
9. XCT-4F2 heteromeric amino acid transporter complex: [this subunit], SLC7A11 [ComplexPortal, PDB; PMID 11417227, 18688235, 36830670, 14755292, 34880232; PDB:7EPZ, PDB:7epz, PDB:7p9v, PDB:7CCS, PDB:7p9u, PDB:7P9U, PDB:7P9V, PDB:7ccs]
10. LAT1-4F2 heteromeric amino acid transporter complex: [this subunit] x2, SLC7A5 x2 [ComplexPortal, KEGG-MEDICUS, PDB; PMID 33758168, 18688235, 30867591, 14755292, 14760721; PDB:7DSQ, PDB:8kdi, PDB:8kdn, PDB:7dsq, PDB:8kdf, PDB:8j8m, PDB:8kdd, PDB:7dsl]

Subunit: SLC3A2